KDR-NRP1-RFTN1-VEGFA complex
Homo sapiens, CORUM

Raftlin (RFTN1) is a poorly characterized membrane protein that has been shown to play a part in lymphocyte signaling (PMID: 19414744). Raftlin is present in endothelial cells as a precomplex with NRP1 independent of stimulation by VEGF, and this NRP1-RFTN1 complex is recruited to VEGF-activated VEGFR2 via heterodimerisation of VEGFR2 and NRP1. Raftlin may act to stabilize NRP1 at the endothelial cell surface and works together with NRP1 to control intracellular trafficking of the activated VEGFR2 by inhibiting the endocytosis of activated VEGFR2 (PMID: 32274611).

Synonyms: VEGFA-VEGFR2-NRP1-raftlin complex
Functions: angiogenesis; regulation of endothelial cell migration; vascular endothelial growth factor signaling pathway; vascular endothelial growth factor receptor signaling pathway; regulation of vesicle-mediated transport
Cell line: HUVECs, stimulated with VEGF
Purification: coimmunoprecipitation; pull down
Reference: PMID 32274611

Subunits (4):
- KDR (kinase insert domain receptor): Vascular endothelial growth factor receptor 2
- NRP1 (neuropilin 1): Neuropilin-1
- RFTN1 (raftlin, lipid raft linker 1): Raftlin
- VEGFA (vascular endothelial growth factor A): Vascular endothelial growth factor A, long form
